A compound

[Properties]
* Formula: C6H12O2
* Exact mass: 116.0837
* Mol weight: 116.16

[Reactions]
* this compound + NAD+ <=> 2-Hydroxycyclohexan-1-one + NADH (R06621, EC 1.1.1.174)

[Pathways]
* Caprolactam degradation (map00930)
* Microbial metabolism in diverse environments (map01120)

Name of this compound: cis-1,2-Cyclohexanediol
KEGG compound C12313
Also called: cis-Cyclohexane-1,2-diol

[Cross-references]
* CAS: 1792-81-0
* PubChem: 582704
* ChEBI: 32329
* J-GLOBAL: J46.541K
